Regulon: HCM1 regulon
Species: Saccharomyces cerevisiae S288c
Database: YEASTRACT+
Systematic name: YCR065W
Product: Hcm1p
Targets: 439 genes: 324 with DNA binding evidence, 131 with expression evidence, 16 with both
Sign: positive means that the factor raises the gene's expression

DNA footprinting (direct evidence; Pramila 2006, PMID 16912276). Strain S288c. Condition: cell cycle periodic activation. Genes positively regulated (6):
CIN8, FKH1, DSN1, SPC34, FKH2, NDD1

ChIP (direct evidence; Landry 2014, PMID 24714560). Strain S288c. Condition: S-phase growth. Genes bound (4):
CIN8, SPC34, TUB1, NDD1

Chip-on-chip (direct evidence; Horak 2002, PMID 12464632). Strain S288c. Condition: YPD medium; mid-log phase. Genes bound (192):
IML3, SWC5, SRB6, FYV5, PBN1, MGR1, YCR018C-A, RHB1, RBK1, SOL2, HBT1, GDH2, YDL186W, INH1, AIR2, UGX2, SFA1, DHH1, CRD1, STF1, TMA17, KIN28, NUR1, ASM4, YDL032W,
RTK1, YDL012C, MCD1, NSI1, ENA5, ENA2, FMP16, STN1, SLU7, MRX16, SAN1, SSY1, MNN10, YDR262W, CIA1, MSW1, TLD1, MTH1, MGP12, SUR2, MRPL35, DFM1, TRS31, PLM2, SPS1,
CIN8, HHY1, SRB4, FCY22, GLE2, COG1, YGL218W, CLG1, NCS6, YPT32, HOS2, YIP5, ARI1, RPL9A, MON1, PRP38, VMA21, RPS23A, RPL24B, PTI1, MRPS35, PSD2, ENO1, IMA1, YHL050C,
PAU13, ARN1, SNF6, ETP1, BCD1, RPP1, TRA1, CDC12, GGA2, APE4, ECM14, YHR138C, YHR139C-A, SKG6, PAN6, AYR1, HOS4, UTP25, ICE2, YIL089W, DAL4, YIR040C, MBB1, UBP12, FBP26,
YJL107C, THI11, SDH1, YKL070W, MLP1, EMC6, THI73, SNF7, LAM6, ALT1, HCR1, HMX1, YML131W, ERV41, PAH1, EAR1, RAD14, RPS10B, TRI1, RKR1, PSE1, YMR324C, PAU19, YRF1-6, YNL338W,
SKP2, RIM21, BNI1, YNL134C, TOM22, NRK1, RPC19, YNL108C, APP1, TPM1, COG6, SIW14, YNL013C, PPG1, BIO3, YNR071C, COS10, PAU6, FRE7, PFK27, MCH4, MAM3, IRC10, SLG1, ROD1,
CYT1, ALG8, VPS5, NRT1, SKI7, EFT1, ELG1, ULS1, ISU2, SEC63, SLY41, FEX1, PAU22, ERR2, HSP32, YPL277C, BMS1, CBC2, OYE3, BEM4, PRM4, RRD2, LCL1, OAZ1, SUV3,
YPR002C-A, RPA135, GLN1, THP3, ATG11, TKL1, MDM36, RPN7, CLN3, YAT1, YAR062W, ROX3, YBL071C, RIB1, MCM2, PDX3, YAR009C

Chip-on-chip (direct evidence; Horak 2002, PMID 12464632). Strain S288c. Genes bound (126):
AIM3, PRD1, LRE1, MAK32, MPH2, HXT15, THI13, AIT1, STE7, BPL1, RPP1B, MSS2, DBP10, RRP8, VTC5, TRS23, INM2, RRP17, HLR1, PCM1, PRO3, YGL214W, MIG2, AIM14, RCK1,
AMS1, RPS2, YGL034C, HOP2, GPC1, CHO2, TRS65, RIE1, NOP19, MAL13, YHL049C, COS8, PXP3, EFM1, CTM1, BZZ1, YHR140W, PEX28, YIL177C, NIT1, NDC80, SIM1, RPI1, RHO3, COX5B,
BMT5, PRK1, DAL2, PAU15, PHO90, IME2, YJR157W, YKL162C-A, YKL069W, ESL2, YLL067C, YLL066C, SSL1, PAU23, XDJ1, YLR161W, ENT2, ECM22, YLR460C, PAU4, YML133C, COS3, HOT1, ERG2, PEP5,
RNH1, GAD1, YNL337W, MSB3, MRPL10, TEP1, DBP2, YAF9, YPT53, NIS1, YNL040W, SPO1, ACC1, ESF2, MNT4, HXT17, AAD15, BDS1, GRE2, GPD2, YOL014W, YOR019W, ASE1, MSA1, GYP1,
YOR072W, RTS2, BAG7, HER1, OSW1, MSC6, GDS1, YRF1-7, YPL216W, DAP1, CDC60, ARL3, ERG10, CMR3, VMA13, MCM16, YPR084W, GLD1, CDC15, SWH1, YAR064W, RPL32, HEK2, DSF2, YPL276W,
YLR035C-A

lacZ - wt vs TF mutant (indirect evidence; Pramila 2006, PMID 16912276). Strain S288c. Condition: cell cycle periodic activation. Genes positively regulated (1):
WHI5

 (Pramila 2006, PMID 16912276). Strain S288c. Genes regulated, sign not stated (1):
CLN3

Microarray analysis - WT vs TF Deletion (indirect evidence; Reimand 2010, PMID 20385592). Strain BY4741; S288C; R1158. Condition: Standard YPD conditions Dataset ewxtracted from The Longhorn Array Database (LAD). Transcription factor gene deletion. Genes negatively regulated (30):
PHO5, CBP6, YDL187C, CYK3, CTS2, STL1, HSP12, BOL2, YGL042C, HOP2, YGR051C, SPL2, PIG2, RIX7, THI73, YLR156W, YLR297W, RCH1, YNL324W, YNL205C, YNL013C, IES4, FIT2, OYE3, MRX4,
DPC25, MRPS16, ICL2, GDH3, YFL013W-A

RT-PCR - wt vs TF mutant (indirect evidence; Rodríguez-Colman 2013, PMID 23481038). Strain S288c. Condition: Grown in YPD at different cell densities. Genes positively regulated (7):
ADR1, HXK1, BNA2, PUT1, GAD1, BNA4, HSP26

RT-PCR - wt vs TF overexpression (indirect evidence; Maoz 2015, PMID 24835838). Strain S288c. Condition: grown to mid-log phase (OD600 = 1.2); YPD medium. Genes positively regulated (10):
CTA1, CIN8, CTT1, SOD2, FKH1, SOD1, GAD1, FKH2, RTS2, WHI5

GFP - wt vs TF mutant (indirect evidence; Yan 2016, PMID 27010670). Strain S288c. Condition: Cell cycle activation. Genes positively regulated (1):
KIP1

RT-PCR - wt vs TF mutant (indirect evidence; Ghavidel 2018, PMID 29519938). Strain BY4741 hcm1DELTA. Condition: BY4741 hcm1DELTA; YPD medium; log phase. Genes negatively regulated (5):
VMA1, VMA8, FKH1, VMA6, FKH2

Northern blot - wt vs TF mutant (indirect evidence; Zhu 1998, PMID 9920414). Strain S288c. Condition: YPD medium + K-Factor 20 nM. Genes positively regulated (1):
SPC110

Microarray analysis - WT vs TF Deletion (indirect evidence; Reimand 2010, PMID 20385592). Strain BY4741; S288C; R1158. Condition: Standard YPD conditions Dataset ewxtracted from The Longhorn Array Database (LAD). Transcription factor gene deletion. Genes positively regulated (81):
OPY1, TSC10, BMH2, YDR199W, UME6, RAD9, SIR4, EXG2, PEX3, SMB1, YFR006W, TAF6, YGK1, AGA2, TIM21, PAU12, TRR2, CRP1, SER33, AGE2, BAR1, PAU1, EFM3, BAT2, ELM1,
PRY2, GPI13, ICT1, ATG26, BNA5, LCB5, COQ11, SFH1, CNA1, PDP3, TUB1, TDA9, AIM34, TAF4, MSN2, DDR48, YMR173W-A, ERG2, GAS3, DSK2, ABZ2, YMR294W-A, RTC4, SPC98, DMA2,
YNL109W, OCA1, FKH2, COG5, PYP1, NRM1, RCF2, MRPL50, AGA1, POP2, PAU6, BDS1, PAU20, HMI1, HTZ1, WHI2, GYP1, GNT1, TFB6, NDD1, KAR9, PUS1, HHO1, TFB2, ELP4,
SSU1, KTR6, SVL3, SWI1, PIN4, HEK2
